ASF1 complex-associated pathways
Comparative Review on Cancer Pathology from Aberrant Histone Chaperone Activity. Jiho Lee, et al. Int J Mol Sci. 2024 Jun;25(12). PMC11203986, F3

ASF1 complex-associated pathways. (A) Potential implication of ASF1A in GM-CSF-dependent inflammatory pathway. ASF1A inhibits the over-expression of GM-CSF. ASF1A depletion (dashed box) blocks (red cross) the inhibition pathway, which leads to the over-expression of GM-CSF, establishing an anti-tumor immunogenic response [32]. (B) The potential implication of ASF1A in Wnt signaling pathway is to cause the over-expression of β-catenin, which stimulates oncogene transcription [40]

Automatic matches of the figure's words to Homo sapiens gene names (unchecked): ASF1A, CSF2, LAMC2, WNT1, WNT2, WNT2B, WNT3, WNT3A, WNT4, WNT6, WNT7A, WNT7B, WNT8A, WNT8B, WNT9A, WNT9B, WNT10A, WNT10B, WNT11, WNT16, WNT5A, WNT5B, RPSA, LRP1, PTPRA, MVP, CTNNB1, HNF4A
